Microtubule-associated serine/threonine-protein kinase 2 (gene MAST2, UniProt Q6P0Q8, HMDBP01449, locus 1p34.1)

Organism: Homo sapiens
EC: 2.7.11.1
Location: Cell membrane; Cytoplasm; Peripheral membrane protein; cytoskeleton; Cytoplasmic side (Potential)
General function: Involved in protein serine/threonine kinase activity
Specific function: Appears to link the dystrophin/utrophin network with microtubule filaments via the syntrophins. Phosphorylation of DMD or UTRN may modulate their affinities for associated proteins. Functions in a multi-protein complex in spermatid maturation. Regulates lipopolysaccharide-induced IL-12 synthesis in macrophages by forming a complex with TRAF6, resulting in the inhibition of TRAF6 NF-kappa-B activation
Domains: PDZ (PF00595), Pkinase (PF00069), DUF1908 (PF08926)

Associated metabolites:
Magnesium; Adenosine triphosphate; ADP

Gene Ontology:
Function: protein kinase activity; protein serine/threonine kinase activity; cation binding; protein binding; metal ion binding; binding; catalytic activity; ion binding; transferase activity; transferase activity, transferring phosphorus-containing groups; kinase activity; nucleoside binding; purine nucleoside binding; adenyl nucleotide binding; adenyl ribonucleotide binding; atp binding; magnesium ion binding
Process: protein amino acid phosphorylation; metabolic process; cellular metabolic process; phosphorus metabolic process; phosphate metabolic process; phosphorylation

References:
PMID 15489334, PMID 16710414, PMID 18669648, PMID 19690332, PMID 19369195, PMID 17081983, PMID 17974005, PMID 9872452, PMID 17344846, PMID 12117771, PMID 8902215